Type: metabolite

Targets:
- CB1 receptor [Cnr1] (agonist, full agonist; pKi 6.3-7.2; rat; PMID 7605349, 9721036)
- CB2 receptor [CNR2] (agonist, partial agonist; pKi 5.8-6.8; human; PMID 7605349, 9721036)
- GPR55 [GPR55] (agonist; pEC50 8.5; human; PMID 17876302)

Ligand: 2-arachidonoylglycerol